Reaction: S-adenosyl-L-homocysteine (MNXM1102167) + a 5-methylcytosine1407 in 16S rRNA (MNXM14025) + H(+) (MNXM1) = S-adenosyl-L-methionine (MNXM1363767) + a cytosine1407 in 16S rRNA (MNXM14031)
Mass and charge balanced.

The same reaction in each source database:
- MetaCyc: S-adenosyl-L-methionine + a cytosine1407 in 16S rRNA => S-adenosyl-L-homocysteine + a 5-methylcytosine1407 in 16S rRNA + H+
- ModelSEED: S-Adenosyl-L-methionine + 16S-rRNA-cytosine1407 = S-Adenosyl-homocysteine + H+ + 16S-rRNA-5-O-methylcytosine1407

Names: RNA m5C methyltransferase YebU; 16S rRNA (cytosine1407-C5)-methyltransferase; RXN-11593.c; RsmF; S-adenosyl-L-methionine:16S rRNA (cytosine1407-C5)-methyltransferase; YebU; 16S rRNA (cytosine(1407)-C(5))-methyltransferase
EC numbers: 2.1.1.178 (16S rRNA (cytosine(1407)-C(5))-methyltransferase)
Source identifiers: MetaCyc RXN-11593, ModelSEED rxn21975
MetaNetX MNXR117033
